Ligand: protein S
Type: peptide

Targets:
AXL receptor tyrosine kinase [AXL] (non-selective; human; PMID 7867073)
TYRO3 protein tyrosine kinase [TYRO3] (non-selective; human; PMID 7867073)